Regulon: Sde_0506 regulon
Species: Alteromonas macleodii 'Deep ecotype'
Database: RegPrecise 3
Biological process: Sugar utilization
Regulator family: LacI
Regulator locus tag: MADE_00429
Regulog: Sde_0506 - Alteromonadales
Regulator type: Transcription factor
Regulation mode: repressor
Size: 4 genes in 2 operons
Method: comparative genomics reconstruction; positions are relative to the first gene's start codon

Regulated operons:
Operon COG0673-COG1082
  Site: AAATGTAACGGGTTACATTT at -89 (score 6.9)
  COG0673 (MADE_00430): Predicted dehydrogenases and related proteins
  COG1082 (MADE_00431): Predicted sugar isomerase
Operon Sde_0506-COG1082
  Site: AAATGAAAACGGTTACATAT at -122 (score 6.4)
  Sde_0506 (MADE_00429): Transcriptional regulator for sugar utilization, LacI family protein
  COG1082 (MADE_00428): Sugar phosphate isomerases/epimerases
